SKP2: pathway-derived functional interactions
Reactome functional interaction network. Organism: Homo sapiens.

SKP2 acts on [activation] MAX, MYC.
SKP2 acts on [catalysis, same complex, shared input] UBE2A.
SKP2 acts on [catalysis] ORC1.
SKP2 acts on and is acted on by [catalysis, same complex, shared input] CCDC22, COMMD1, CUL1, DCUN1D3, RBX1, RPS27A, SKP1, UBA52, UBB, UBC.
SKP2 acts on and is acted on by [catalysis, shared input] BTRC, CCNF, DTX3L, FBXL12, FBXL13, FBXL14, FBXL15, FBXL16, FBXL18, FBXL19, FBXL20, FBXL21P, FBXL22, FBXL3, FBXL4, FBXL5, FBXL7, FBXL8, FBXO10, FBXO11, FBXO15, FBXO17, FBXO2, FBXO21, FBXO22, FBXO27, FBXO30, FBXO31, FBXO32, FBXO4, FBXO40, FBXO41, FBXO44, FBXO6, FBXO7, FBXO9, FBXW10, FBXW11, FBXW12, FBXW2, FBXW4, FBXW5, FBXW7, FBXW8, FBXW9, HECTD2, HERC5, HERC6, HUWE1, LMO7, LONRF1, MIB2, MYLIP, NEDD4L, RBBP6, RBCK1, RLIM, RNF114, RNF115, RNF144B, RNF19A, RNF19B, RNF213, RNF217, SIAH1, SIAH2, SMURF2, SPSB1, TRIM21, TRIM36, TRIM69, TRIP12, UBR2, UNKL, WSB1, ZNRF1, ZNRF2.
SKP2 inhibits (-) [inhibition] TP53.
SKP2 is acted on by [activation, same complex, shared input] CREBBP, EP300.
SKP2 is acted on by [catalysis, inhibition, same complex, shared input] DCUN1D1, NEDD8, UBE2M.
SKP2 is acted on by [catalysis] ADRM1, COPS2, COPS3, COPS4, COPS5, COPS6, COPS7A, COPS7B, COPS8, GPS1, PSMA1, PSMA2, PSMA3, PSMA4, PSMA5, PSMA6, PSMA7, PSMB1, PSMB2, PSMB3, PSMB4, PSMB5, PSMB6, PSMB7, PSMC1, PSMC2, PSMC3, PSMC4, PSMC5, PSMC6, PSMD1, PSMD11, PSMD12, PSMD13, PSMD14, PSMD2, PSMD3, PSMD6, PSMD7, PSMD8, SEM1.
SKP2 is acted on by [expression control] E2F1.
SKP2 is functionally linked, without direction, to [same complex, shared input] ANAPC1, ANAPC10, ANAPC11, ANAPC15, ANAPC16, ANAPC2, ANAPC4, ANAPC5, ANAPC7, BACH1, CAND1, CCNE1, CCNE2, CDC16, CDC23, CDC26, CDC27, CDK2, CDKN1A, CDKN1B, CKS1B, FBXL17, FOXO1, FZR1, RB1, RBL2, RUNX2, UBE2C, UBE2D1, UBE2E1, UBE2S, USP13.
SKP2 is functionally linked, without direction, to [same complex] UFD1.